a trans-eicos-2-enoyl-[acp] (cpd28635) in ModelSEED biochemistry

formula C34H62N3O9PR2S, charge 0; SMILES *[NH2+][C@@H](COP(=O)([O-])OCC(C)(C)[C@@H](O)C(=O)NCCC(=O)NCCSC(=O)/C=C/CCCCCCCCCCCCCCCCC)C(*)=O

Synonyms: a (2E)-icos-2-enoyl-[acp]; trans-delta2-arachidoyl-ACPs

MetaCyc trans-delta2-arachidoyl-ACPs

Formed in:
- R-3-hydroxyarachidoyl-ACPs <=> H2O + a trans-eicos-2-enoyl-[acp] (rxn26623, EC 2.3.1.-)
Consumed in:
- NADH + H+ + a trans-eicos-2-enoyl-[acp] <=> NAD + Arachidoyl-ACPs (rxn26644, EC 2.3.1.-)